EC 3.2.2.27: uracil-DNA glycosylase (BRENDA) (part 6 of 6)

Wu, Y.; Wang, L.; Zhu, J.; Jiang, W. A DNA machine-based fluorescence amplification strategy for sensitive detection of uracil-DNA glycosylase activity (2015), Biosens. Bioelectron., 68, 654-659 .
Organisms: Homo sapiens
Natural substrates and products: uracil-containing single-stranded DNA + H2O -> uracil + single-stranded DNA with abasic site; uracil-mismatched double-stranded DNA + H2O -> uracil + double-stranded DNA with abasic site
Inhibitors (-): Ugi protein
Source tissue: HeLa cell
Names used: UDG

Ahn, J.K.; Lee, C.Y.; Park, K.S.; Park, H.G. Abasic site-assisted inhibition of nicking endonuclease activity for the sensitive determination of uracil DNA glycosylase (2018), Biotechnol. J., 13, e1700603 .
Organisms: Homo sapiens
Natural substrates and products: uracil-containing single-stranded DNA + H2O -> uracil + single-stranded DNA with abasic site; uracil-mismatched double-stranded DNA + H2O -> uracil + double-stranded DNA with abasic site
Source tissue: blood serum
Names used: UDG; uracil DNA glycosylase

Schormann, N.; Banerjee, S.; Ricciardi, R.; Chattopadhyay, D. Binding of undamaged double stranded DNA to vaccinia virus uracil-DNA glycosylase (2015), BMC Struct. Biol., 15, 10 .
Organisms: Vaccinia virus
Protein: OPG116 (P04303)
Natural substrates and products: uracil-containing single-stranded DNA + H2O -> uracil + single-stranded DNA with abasic site; uracil-mismatched double-stranded DNA + H2O -> uracil + double-stranded DNA with abasic site
Crystal structure: in complex with an undamaged double stranded DNA, hanging drop vapor diffusion method, using 16 % PEG6K, 0.08 M Tris buffer, pH 8.5, and 20% (v/v) glycerol
Names used: UDG; UNG

Tao, J.; Song, P.; Sato, Y.; Nishizawa, S.; Teramae, N.; Tong, A.; Xiang, Y. A label-free and sensitive fluorescent method for the detection of uracil-DNA glycosylase activity (2015), Chem. Commun. (Camb.), 51, 929-932 .
Organisms: Escherichia coli
Natural substrates and products: uracil-containing single-stranded DNA + H2O -> uracil + single-stranded DNA with abasic site; uracil-mismatched double-stranded DNA + H2O -> uracil + double-stranded DNA with abasic site
Inhibitors (-): gentamicin; uracil glycosylase inhibitor protein
Names used: UDG

Assefa, N. G.; Niiranen, L.; Willassen, N. P.; Smalas, A.; Moe, E. Thermal unfolding studies of cold adapted uracil-DNA N-glycosylase (UNG) from Atlantic cod (Gadus morhua). A comparative study with human UNG (2012), Comp. Biochem. Physiol. B, 161, 60-68 .
Organisms: Gadus morhua, Homo sapiens
Protein: atlantic cod [Gadus morhua]; UNG (P13051) [Homo sapiens]
Natural substrates and products: uracil-containing single-stranded DNA + H2O -> uracil + single-stranded DNA with abasic site [Gadus morhua, Homo sapiens]; uracil-mismatched double-stranded DNA + H2O -> uracil + double-stranded DNA with abasic site [Gadus morhua, Homo sapiens]
Substrates and products: uracil-containing calf thymus DNA + H2O -> uracil + calf thymus DNA with abasic site [Gadus morhua, Homo sapiens]
KM: 0.0004 mM for uracil-containing calf thymus DNA (mutant enzyme G183D/R302K, at pH 7.5 and 37°C) [Gadus morhua]; 0.0005 mM for uracil-containing calf thymus DNA (wild type enzyme, at pH 7.5 and 15°C) [Gadus morhua]; 0.0006 mM for uracil-containing calf thymus DNA (mutant enzyme G183D/R302K, at pH 7.5 and 22°C) [Gadus morhua]; 0.00074 mM for uracil-containing calf thymus DNA (mutant enzyme G183D, at pH 7.5 and 22°C) [Gadus morhua]; 0.0008 mM for uracil-containing calf thymus DNA (wild type enzyme, at pH 7.5 and 37°C) [Gadus morhua]; 0.0008 mM for uracil-containing calf thymus DNA (wild type enzyme, at pH 7.5 and 22°C) [Gadus morhua]; 0.00083 mM for uracil-containing calf thymus DNA (mutant enzyme G183D, at pH 7.5 and 37°C) [Gadus morhua]; 0.001 mM for uracil-containing calf thymus DNA (mutant enzyme G183D/R302K, at pH 7.5 and 15°C) [Gadus morhua]; 0.00113 mM for uracil-containing calf thymus DNA (mutant enzyme G183D, at pH 7.5 and 15°C) [Gadus morhua]; 0.00157 mM for uracil-containing calf thymus DNA (mutant enzyme D183G, at pH 7.5 and 37°C) [Homo sapiens]; 0.0021 mM for uracil-containing calf thymus DNA (wild type enzyme, at pH 7.5 and 37°C) [Homo sapiens]; 0.0022 mM for uracil-containing calf thymus DNA (wild type enzyme, at pH 7.5 and 15°C) [Homo sapiens]; 0.00226 mM for uracil-containing calf thymus DNA (mutant enzyme D183G, at pH 7.5 and 15°C) [Homo sapiens]; 0.00238 mM for uracil-containing calf thymus DNA (mutant enzyme D183G/K302R, at pH 7.5 and 15°C) [Homo sapiens]; 0.0024 mM for uracil-containing calf thymus DNA (wild type enzyme, at pH 7.5 and 22°C) [Homo sapiens]; 0.00265 mM for uracil-containing calf thymus DNA (mutant enzyme D183G/K302R, at pH 7.5 and 37°C) [Homo sapiens]; 0.00276 mM for uracil-containing calf thymus DNA (mutant enzyme D183G/K302R, at pH 7.5 and 22°C) [Homo sapiens]; 0.00277 mM for uracil-containing calf thymus DNA (mutant enzyme D183G, at pH 7.5 and 22°C) [Homo sapiens]
kcat: 1.45 s-1 for uracil-containing calf thymus DNA (mutant enzyme D183G, at pH 7.5 and 15°C) [Homo sapiens]; 1.65 s-1 for uracil-containing calf thymus DNA (mutant enzyme D183G/K302R, at pH 7.5 and 15°C) [Homo sapiens]; 2 s-1 for uracil-containing calf thymus DNA (mutant enzyme G183D, at pH 7.5 and 15°C) [Gadus morhua]; 2.37 s-1 for uracil-containing calf thymus DNA (wild type enzyme, at pH 7.5 and 15°C) [Homo sapiens]; 4.07 s-1 for uracil-containing calf thymus DNA (mutant enzyme D183G/K302R, at pH 7.5 and 22°C) [Homo sapiens]; 4.08 s-1 for uracil-containing calf thymus DNA (mutant enzyme G183D, at pH 7.5 and 22°C) [Gadus morhua]; 4.55 s-1 for uracil-containing calf thymus DNA (mutant enzyme D183G, at pH 7.5 and 22°C) [Homo sapiens]; 4.65 s-1 for uracil-containing calf thymus DNA (wild type enzyme, at pH 7.5 and 15°C) [Gadus morhua]; 4.67 s-1 for uracil-containing calf thymus DNA (mutant enzyme G183D/R302K, at pH 7.5 and 22°C) [Gadus morhua]; 5.33 s-1 for uracil-containing calf thymus DNA (wild type enzyme, at pH 7.5 and 22°C) [Homo sapiens]; 7.73 s-1 for uracil-containing calf thymus DNA (mutant enzyme D183G, at pH 7.5 and 37°C) [Homo sapiens]; 9.83 s-1 for uracil-containing calf thymus DNA (mutant enzyme G183D, at pH 7.5 and 37°C) [Gadus morhua]; 10.28 s-1 for uracil-containing calf thymus DNA (wild type enzyme, at pH 7.5 and 22°C) [Gadus morhua]; 10.78 s-1 for uracil-containing calf thymus DNA (wild type enzyme, at pH 7.5 and 37°C) [Homo sapiens]; 13.6 s-1 for uracil-containing calf thymus DNA (mutant enzyme G183D/R302K, at pH 7.5 and 37°C) [Gadus morhua]; 16.85 s-1 for uracil-containing calf thymus DNA (mutant enzyme D183G/K302R, at pH 7.5 and 37°C) [Homo sapiens]; 20.68 s-1 for uracil-containing calf thymus DNA (wild type enzyme, at pH 7.5 and 37°C) [Gadus morhua]; 30.3 s-1 for uracil-containing calf thymus DNA (mutant enzyme G183D/R302K, at pH 7.5 and 15°C) [Gadus morhua]
kcat/KM: 0.00065 mM-1 s-1 for uracil-containing calf thymus DNA (mutant enzyme D183G, at pH 7.5 and 15°C) [Homo sapiens]; 0.0007 mM-1 s-1 for uracil-containing calf thymus DNA (mutant enzyme D183G/K302R, at pH 7.5 and 15°C) [Homo sapiens]; 0.0011 mM-1 s-1 for uracil-containing calf thymus DNA (wild type enzyme, at pH 7.5 and 15°C) [Homo sapiens]; 0.00147 mM-1 s-1 for uracil-containing calf thymus DNA (mutant enzyme D183G/K302R, at pH 7.5 and 22°C) [Homo sapiens]; 0.00163 mM-1 s-1 for uracil-containing calf thymus DNA (mutant enzyme D183G, at pH 7.5 and 22°C) [Homo sapiens]; 0.00178 mM-1 s-1 for uracil-containing calf thymus DNA (mutant enzyme G183D, at pH 7.5 and 15°C) [Gadus morhua]; 0.00225 mM-1 s-1 for uracil-containing calf thymus DNA (wild type enzyme, at pH 7.5 and 22°C) [Homo sapiens]; 0.0032 mM-1 s-1 for uracil-containing calf thymus DNA (mutant enzyme G183D/R302K, at pH 7.5 and 15°C) [Gadus morhua]; 0.0052 mM-1 s-1 for uracil-containing calf thymus DNA (wild type enzyme, at pH 7.5 and 37°C) [Homo sapiens]; 0.0055 mM-1 s-1 for uracil-containing calf thymus DNA (mutant enzyme G183D, at pH 7.5 and 22°C) [Gadus morhua]; 0.0064 mM-1 s-1 for uracil-containing calf thymus DNA (mutant enzyme D183G/K302R, at pH 7.5 and 37°C) [Homo sapiens]; 0.0078 mM-1 s-1 for uracil-containing calf thymus DNA (mutant enzyme G183D/R302K, at pH 7.5 and 22°C) [Gadus morhua]; 0.01 mM-1 s-1 for uracil-containing calf thymus DNA (wild type enzyme, at pH 7.5 and 15°C) [Gadus morhua]; 0.012 mM-1 s-1 for uracil-containing calf thymus DNA (mutant enzyme G183D, at pH 7.5 and 37°C) [Gadus morhua]; 0.013 mM-1 s-1 for uracil-containing calf thymus DNA (wild type enzyme, at pH 7.5 and 22°C) [Gadus morhua]; 0.025 mM-1 s-1 for uracil-containing calf thymus DNA (wild type enzyme, at pH 7.5 and 37°C) [Gadus morhua]; 0.036 mM-1 s-1 for uracil-containing calf thymus DNA (mutant enzyme G183D/R302K, at pH 7.5 and 37°C) [Gadus morhua]; 0.06 mM-1 s-1 for uracil-containing calf thymus DNA (mutant enzyme D183G, at pH 7.5 and 37°C) [Homo sapiens]
Variants: D183G (the mutant shows a slight increase in stability with concomitant reduction in the enzyme activity) [Homo sapiens]; D183G/K302R (the mutant shows a slight increase in stability with concomitant reduction in the enzyme activity) [Homo sapiens]; G183D (the mutation causes a reduction in the enzyme activity but no increase in stability) [Gadus morhua]; G183D/R302K (the mutations cause a reduction in the enzyme activity but no increase in stability) [Gadus morhua]
Thermal stability: 45.1 °C (melting temperature) [Gadus morhua]; 53.9 °C (melting temperature) [Homo sapiens]
Stability: HEPES pH 7.5, Tris pH 7.5, and imidazole pH 8.0 are the most stabilizing buffers for the enzyme [Homo sapiens]; Tris pH 7.5 and 8.0, and HEPES pH 7.5 are the most stabilizing buffers for the enzyme [Gadus morhua]
Crystal structure: mutant enzyme K302R, hanging drop vapor diffusion method, using 0.1 M imidazole/maleate pH 7.8, 50 mM NaCl, 41 mM ammonium sulfate and 18% (w/v) PEG4000 [Homo sapiens]
Cloning: expressed in Escherichia coli NR8052 cells [Gadus morhua, Homo sapiens]
Purification: Q-Sepharose column chromatography [Gadus morhua, Homo sapiens]
Names used: UNG [Gadus morhua, Homo sapiens]

Li, J.; Yang, Y.; Guevara, J.; Wang, L.; Cao, W. Identification of a prototypical single-stranded uracil DNA glycosylase from Listeria innocua (2017), DNA Repair, 57, 107-115 .
Organisms: Listeria innocua
Protein: Q926U4
Natural substrates and products: uracil-containing single-stranded DNA + H2O -> uracil + single-stranded DNA with abasic site
Substrates and products: no enzymatic activity is detected with double-stranded and single-stranded hypoxanthine-, xanthine-, 5-hydroxymethyluracil-, 5-hydroxyuracil-, 8-oxoguanine-, 8-oxoadenine-, 5,6-dihydroxyuracil, 5-hydroxycytosine-, thymine glycol-, N6-methyladenine-, O6-methylguanine-, and ethenoadenine-containing DNA; uracil-containing single-stranded DNA + H2O -> uracil + single-stranded DNA with abasic site (best substrate); uracil-mismatched 13 nt bubbled double-stranded DNA + H2O -> uracil + double-stranded DNA with abasic site (low activity); uracil-mismatched 19 nt bubbled double-stranded DNA + H2O -> uracil + double-stranded DNA with abasic site (second best substrate); uracil-mismatched 19 nt shift bubbled double-stranded DNA + H2O -> uracil + double-stranded DNA with abasic site (low activity); uracil-mismatched 7 nt bubbled double-stranded DNA + H2O -> uracil + double-stranded DNA with abasic site (low activity); uracil-mismatched double-stranded DNA + H2O -> uracil + double-stranded DNA with abasic site (low activity)
Metals and ions: Mg2+ (highest activity at 5 mM Mg2+)
Inhibitors (-): Cd2+ (complete inhibition at 5 mM); Co2+ (about 10% residual activity at 5 mM); Cu2+ (complete inhibition at 5 mM); Fe2+ (complete inhibition at 5 mM); Ni2+ (complete inhibition at 5 mM); Zn2+ (complete inhibition at 5 mM)
Variants: S67M (inactive); S67M/S68N (the mutant shows reduced activity compared to the wild type enzyme); S68N (the mutant shows reduced activity compared to the wild type enzyme)
pH optimum: 7.5
Temperature optimum: 42 °C
Cloning: expressed in Escherichia coli DH5alpha cells
Names used: single-strand selective uracil DNA glycosylase; SMUG1-like glycosylase; UDG

Kawai, A.; Higuchi, S.; Tsunoda, M.; Nakamura, K.T.; Yamagata, Y.; Miyamoto, S. Crystal structure of family 4 uracil-DNA glycosylase from Sulfolobus tokodaii and a function of tyrosine 170 in DNA binding (2015), FEBS Lett., 589, 2675-2682 .
Organisms: Sulfurisphaera tokodaii
Protein: STK_22380 (Q96YD0)
Substrates and products: uracil-containing DNA + H2O -> uracil + DNA with abasic site
Variants: L169A (the mutant retains most of the wild type activity); N171A (the mutant retains most of the wild type activity); Y170A (inactive)
Crystal structure: free enzyme and in complex with uracil
Cloning: expressed in Escherichia coli
Names used: family 4 uracil-DNA glycosylase; UDG

Yi, G.S.; Wang, W.W.; Cao, W.G.; Wang, F.P.; Liu, X.P. Sulfolobus acidocaldarius UDG can remove dU from the RNA backbone insight into the specific recognition of uracil linked with deoxyribose (2017), Genes (Basel), 8, E38 .
Organisms: Sulfolobus acidocaldarius, Sulfolobus acidocaldarius DSM639
Substrates and products: deoxyuracil-containing single-stranded DNA + H2O -> deoxyuracil + single-stranded DNA with abasic site [Sulfolobus acidocaldarius, Sulfolobus acidocaldarius DSM639]; deoxyuracil-containing single-stranded RNA + H2O -> deoxyuracil + single-stranded RNA [Sulfolobus acidocaldarius, Sulfolobus acidocaldarius DSM639]; deoxyuracil-mismatched double-stranded DNA + H2O -> deoxyuracil + double-stranded DNA with abasic site (isoform UDGIV removes deoxyuracil from double-stranded DNA in the following order of efficiency C/U = G/U > T/U > A/U. The preference order of double stranded DNA is G/U > C/U = T/U = A/U for isoform UDGV) [Sulfolobus acidocaldarius, Sulfolobus acidocaldarius DSM639]; the removal of ribose-linked uracil from DNA backbone is inefficient. The enzyme cannot remove 2,2'-anhydro uridine, hypoxanthine, and 7-deazaxanthine from single-stranded DNA and single-stranded DNA [Sulfolobus acidocaldarius, Sulfolobus acidocaldarius DSM639]
Cofactors: [4Fe-4S]-center [Sulfolobus acidocaldarius]
Metals and ions: not affected by Mg2+ and Mn2+ [Sulfolobus acidocaldarius]
Inhibitors (-): Co2+ [Sulfolobus acidocaldarius]; Cu2+ [Sulfolobus acidocaldarius]; NaCl (when the concentration of NaCl is higher than 50 mM, the enzymatic activity is decreased by more than 50%) [Sulfolobus acidocaldarius]; Ni2+ [Sulfolobus acidocaldarius]; Zn2+ [Sulfolobus acidocaldarius]
Temperature range: 55-85 °C (high activity between 55 and 85°C) [Sulfolobus acidocaldarius]
Cloning: expressed in Escherichia coli Rosetta2(DE3)pLysS cells [Sulfolobus acidocaldarius]
Purification: Ni-NTA column chromatography and Superdex S200 gel filtration [Sulfolobus acidocaldarius]
Names used: UDGIV (isoform) [Sulfolobus acidocaldarius]; UDGV (isoform) [Sulfolobus acidocaldarius]

Burmeister, W.P.; Tarbouriech, N.; Fender, P.; Contesto-Richefeu, C.; Peyrefitte, C.N.; Iseni, F. Crystal structure of the vaccinia virus uracil-DNA glycosylase in complex with DNA (2015), J. Biol. Chem., 290, 17923-17934 .
Organisms: Vaccinia virus
Natural substrates and products: uracil-containing single-stranded DNA + H2O -> uracil + single-stranded DNA with abasic site; uracil-mismatched double-stranded DNA + H2O -> uracil + double-stranded DNA with abasic site
Crystal structure: in complex with a 10-merDN Aduplex containing an abasic site resulting from the cleavage of a uracil base, hanging drop vapor diffusion method, using 0.1 M Bicine, pH 8.7, 1.5 M ammonium sulfate, 0.2 M ammonium chloride, and 10% (w/v) PEG 3350
Cloning: expressed in Escherichia coli BL21(DE3) cells
Names used: UNG

Esadze, A.; Rodriguez, G.; Weiser, B.P.; Cole, P.A.; Stivers, J.T. Measurement of nanoscale DNA translocation by uracil DNA glycosylase in human cells (2017), Nucleic Acids Res., 45, 12413-12424 .
Organisms: Homo sapiens
Substrates and products: uracil-containing DNA + H2O -> uracil + DNA with abasic site (uracil-containing DNA substrates with two uracil sites spaced 10, 40 or 80 bp apart)
Inhibitors (-): Ugi protein
Function: physiological function (the DNA repair enzyme excises uracil from U/A and U/G base pairs and initiates the process of uracil base excision repair)
Localisation: nucleus
Source tissue: HAP-1 cell
Names used: UNG2 (isoform); uracil DNA glycosylase

Chembazhi, U.V.; Patil, V.V.; Sah, S.; Reeve, W.; Tiwari, R.P.; Woo, E.; Varshney, U. Uracil DNA glycosylase (UDG) activities in Bradyrhizobium diazoefficiens characterization of a new class of UDG with broad substrate specificity (2017), Nucleic Acids Res., 45, 5863-5876 .
Organisms: Bradyrhizobium diazoefficiens, Bradyrhizobium diazoefficiens USDA110
Protein: blr0248 (Q89XR0) (previously Bradyrhizobium japonicum) [Bradyrhizobium diazoefficiens, Bradyrhizobium diazoefficiens USDA110]
Natural substrates and products: uracil-containing single-stranded DNA + H2O -> uracil + single-stranded DNA with abasic site [Bradyrhizobium diazoefficiens, Bradyrhizobium diazoefficiens USDA110]; uracil-mismatched double-stranded DNA + H2O -> uracil + double-stranded DNA with abasic site [Bradyrhizobium diazoefficiens, Bradyrhizobium diazoefficiens USDA110]
Substrates and products: hydroxymethyluracil-containing single-stranded DNA + H2O -> 5-hydroxymethyluracil + single-stranded DNA with abasic site [Bradyrhizobium diazoefficiens, Bradyrhizobium diazoefficiens USDA110]; the enzyme does not utilize DNA oligomer containing inosine or thymine in single stranded DNA or double stranded DNA [Bradyrhizobium diazoefficiens, Bradyrhizobium diazoefficiens USDA110]; the enzyme prefers single stranded DNA [Bradyrhizobium diazoefficiens, Bradyrhizobium diazoefficiens USDA110]; uracil-guanine-mismatched double-stranded DNA + H2O -> uracil + double-stranded DNA with abasic site [Bradyrhizobium diazoefficiens]; xanthine-containing single-stranded DNA + H2O -> xanthine + single-stranded DNA with abasic site [Bradyrhizobium diazoefficiens]
Inhibitors (-): not inhibited by ctcaagtg-tetrahydrofuran-aggcatgcaagagct, DNA with abasic site, and Ugi protein [Bradyrhizobium diazoefficiens]; Uracil (free uracil causes a 5fold reduction in enzyme activity at 10 mM concentration) [Bradyrhizobium diazoefficiens]
Variants: A59Y (the mutation leads to a decrease in its activity on xanthine, and 5-hydroxymethyluracil containing single stranded DNAs but not on uracil containing single stranded DNA) [Bradyrhizobium diazoefficiens]
Cloning: expressed in Escherichia coli strain CC102 [Bradyrhizobium diazoefficiens]
Purification: Ni-NTA column chromatography [Bradyrhizobium diazoefficiens]
Names used: Blr0248 [Bradyrhizobium diazoefficiens]; UDG [Bradyrhizobium diazoefficiens]; UNG [Bradyrhizobium diazoefficiens]; uracil DNA glycosylase [Bradyrhizobium diazoefficiens]

Sarno, A.; Lundbaek, M.; Liabakk, N.B.; Aas, P.A.; Mjelle, R.; Hagen, L.; Sousa, M.M.L.; Krokan, H.E.; Kavli, B. Uracil-DNA glycosylase UNG1 isoform variant supports class switch recombination and repairs nuclear genomic uracil (2019), Nucleic Acids Res., 47, 4569-4585 .
Organisms: Homo sapiens, Mus musculus
Protein: UNG (P13051) [Homo sapiens]
Natural substrates and products: uracil-containing single-stranded DNA + H2O -> uracil + single-stranded DNA with abasic site (isoform UNG1, which in contrast to isoform UNG2 lacks a PCNA-binding motif, may be specialized to act on single stranded DNA (ssDNA) through its ability to bind ssDNA-binding protein RPA) [Mus musculus, Homo sapiens]; uracil-mismatched double-stranded DNA + H2O -> uracil + double-stranded DNA with abasic site [Mus musculus, Homo sapiens]
Substrates and products: dUMP-labeled calf thymus DNA + H2O -> uracil + ? [Mus musculus, Homo sapiens]; M6-FAM-labeled single stranded oligonucleotide + H2O -> uracil + ? (T12-AGUA-T12) [Mus musculus, Homo sapiens]
Function: physiological function (isoform UNG1 supports antibody class switching and repairs genomic uracil in the cell nucleus) [Mus musculus, Homo sapiens]
Localisation: nucleus [Mus musculus, Homo sapiens]
Source tissue: B-cell [Mus musculus]; CH-12F3 cell [Mus musculus]; CMT-93 cell [Mus musculus]; HEK-293T cell [Homo sapiens]; HeLa cell [Homo sapiens]; JC cell [Mus musculus]; L-428 cell [Homo sapiens]; NIH-3T3 cell [Mus musculus]; U-373 cell [Homo sapiens]; U2-OS cell [Homo sapiens]
Subunits: x * 30000, isoform UNG1, SDS-PAGE [Mus musculus, Homo sapiens]; x * 36000, isoform UNG2, SDS-PAGE [Mus musculus, Homo sapiens]
Names used: UNG1 (isoform) [Mus musculus, Homo sapiens]; UNG2 (isoform) [Mus musculus, Homo sapiens]

Zhang, Y.; Mao, J.; Huang, J.; Meng, P.; Gao, F. A uracil-DNA glycosylase functions in spore development and pathogenicity of Verticillium dahliae (2015), Physiol. Mol. Plant Pathol., 92, 148-153 .
Organisms: Verticillium dahliae
Function: physiological function (the enzyme regulates transcription of a series of virulence factor genes involved in microsclerotial formation and pathogenesis of Verticillium dahliae)
Names used: UDG

Herate, C.; Vigne, C.; Guenzel, C.A.; Lambele, M.; Rouyez, M.C.; Benichou, S. Uracil DNA glycosylase interacts with the p32 subunit of the replication protein A complex to modulate HIV-1 reverse transcription for optimal virus dissemination (2016), Retrovirology, 13, 26 .
Organisms: Homo sapiens
Function: malfunction (human immunodeficiency virus-1 infectivity and replication in peripheral blood mononuclear cells and monocyte-derived macrophages as well as the efficiency of the viral DNA synthesis are significantly reduced when viruses are produced from cells depleted of endogenous enzyme); physiological function (the enzyme interacts with the p32 subunit of the replication protein A complex to modulate human immunodeficiency virus-1 reverse transcription for optimal virus dissemination)
Source tissue: HEK-293T cell; HeLa cell; JURKAT cell; monocyte-derived macrophage; peripheral blood mononuclear cell
Names used: UNG2 (isoform); uracil DNA glycosylase 2

Xia, B.; Liu, Y.; Guevara, J.; Li, J.; Jilich, C.; Yang, Y.; Wang, L.; Dominy, B.N.; Cao, W. Correlated mutation in the evolution of catalysis in uracil DNA glycosylase superfamily (2017), Sci. Rep., 7, 45978 .
Organisms: Thermus thermophilus
Protein: udg (Q5SKC5)
Natural substrates and products: uracil-containing single-stranded DNA + H2O -> uracil + single-stranded DNA with abasic site; uracil-mismatched double-stranded DNA + H2O -> uracil + double-stranded DNA with abasic site
Substrates and products: double stranded DNA containing G-U mismatch + H2O -> uracil + double-stranded DNA with abasic site; the enzyme does not show any detectable activity on other deaminated bases than uracil
KM: 0.00017 mM for double stranded DNA containing G-U mismatch (mutant enzyme E41Q/G42D, at pH 7.6 and 60°C); 0.00074 mM for double stranded DNA containing G-U mismatch (mutant enzyme N89A, at pH 7.6 and 60°C); 0.00076 mM for double stranded DNA containing G-U mismatch (mutant enzyme H155S, at pH 7.6 and 60°C); 0.00097 mM for double stranded DNA containing G-U mismatch (wild type enzyme, at pH 7.6 and 60°C)
kcat: 0.000072 s-1 for double stranded DNA containing G-U mismatch (mutant enzyme H155S, at pH 7.6 and 60°C); 0.0075 s-1 for double stranded DNA containing G-U mismatch (mutant enzyme E41Q/G42D, at pH 7.6 and 60°C); 0.025 s-1 for double stranded DNA containing G-U mismatch (mutant enzyme N89A, at pH 7.6 and 60°C); 0.23 s-1 for double stranded DNA containing G-U mismatch (wild type enzyme, at pH 7.6 and 60°C)
kcat/KM: 0.0092 mM-1 s-1 for double stranded DNA containing G-U mismatch (mutant enzyme H155S, at pH 7.6 and 60°C); 35 mM-1 s-1 for double stranded DNA containing G-U mismatch (mutant enzyme N89A, at pH 7.6 and 60°C); 45 mM-1 s-1 for double stranded DNA containing G-U mismatch (mutant enzyme E41Q/G42D, at pH 7.6 and 60°C); 240 mM-1 s-1 for double stranded DNA containing G-U mismatch (wild type enzyme, at pH 7.6 and 60°C)
Variants: E41A/G42D (the mutant shows severely reduced activity compared to the wild type enzyme); E41Q (the mutant shows 888fold reduced activity compared to the wild type enzyme); E41Q/G42D (the mutant shows 5.3fold reduced activity compared to the wild type enzyme); E47A (the mutant shows severely reduced activity compared to the wild type enzyme); F54A (the mutant shows severely reduced activity compared to the wild type enzyme); G42D (the mutant shows 89fold reduced activity compared to the wild type enzyme); H155S (the mutant shows reduced activity compared to the wild type enzyme); N80A (the mutant shows severely reduced activity compared to the wild type enzyme); N89A (the mutant shows reduced activity compared to the wild type enzyme)
Cloning: expressed in Escherichia coli BL21(DE3) cells
Names used: family 4 UDGa; UDG

Shiraishi, M.; Ishino, S.; Heffernan, M.; Cann, I.; Ishino, Y. The mesophilic archaeon Methanosarcina acetivorans counteracts uracil in DNA with multiple enzymes EndoQ, ExoIII, and UDG (2018), Sci. Rep., 8, 15791 .
Organisms: Methanosarcina acetivorans, Methanosarcina acetivorans ATCC 35395
Protein: MA_2265 (Q8TNM0) [Methanosarcina acetivorans, Methanosarcina acetivorans ATCC 35395]
Function: physiological function (the enzyme is involved in base excision repair of uracil) [Methanosarcina acetivorans]
pH optimum: 8 (assay at) [Methanosarcina acetivorans]
Temperature optimum: 37 °C (assay at) [Methanosarcina acetivorans]
Cloning: expression in Escherichia coli [Methanosarcina acetivorans]
Names used: UDG [Methanosarcina acetivorans]; uracil DNA glycosylase [Methanosarcina acetivorans]

Wang, L.; Zhang, H.; Xie, Y.; Chen, H.; Ren, C.; Chen, X. Target-mediated hyperbranched amplification for sensitive detection of human alkyladenine DNA glycosylase from HeLa cells (2019), Talanta, 194, 846-851 .
Organisms: Homo sapiens
Protein: UNG (P13051)
Source tissue: HeLa cell
Application: analysis (fluorescence method for sensitive detection of uracil-DNA glycosylase using TdT-activated Endonuclease IV-assisted hyperbranched signal amplification. The method exhibits high sensitivity with a limit of detection of 0.090 U/ml for pure uracil-DNA glycosylase and shows a dynamic range from 0.1 to 50 U/ml, and can be applied for accurate detection of uracil-DNA glycosylase in HeLa nuclear extract. The method can be used for discrimination of uracil-DNA glycosylase from other DNA glycosylases)